3,4'-dihydroxystilbene
Mus musculus, Comparative Toxicogenomics Database, MeSH C578987

3,4'-dihydroxystilbene results in decreased expression of mRNA:
- Pparg, Retn (PMID 23748787)

Effects on cell and tissue processes:
- 3,4'-dihydroxystilbene results in increased glucose import across plasma membrane, in Myoblasts, Cell Line (PMID 23748787)
